Reaction: S-adenosyl-L-homocysteine (MNXM1102167) + a 2-methoxy-6-(all-trans-polyprenyl)phenol (MNXM739351) = S-adenosyl-L-methionine (MNXM1363767) + a 3-(all-trans-polyprenyl)benzene-1,2-diol (MNXM14634)
Not balanced or not checked.
Compounds:
- S-adenosyl-L-homocysteine (MNXM1102167; chebi:57856), C14H20N6O5S, charge 0, SMILES NC1=NC=NC2=C1N=CN2[C@@H]1O[C@H](CSCC[C@H]([NH3+])C(=O)[O-])[C@@H](O)[C@H]1O
- a 2-methoxy-6-(all-trans-polyprenyl)phenol (MNXM739351; metacycM:2-Methoxy-6-polyprenyl-phenols), C12H15O2*, charge 0, SMILES [*]C/C(C)=C/CC1=C(O)C(OC)=CC=C1
- S-adenosyl-L-methionine (MNXM1363767; chebi:59789), C15H23N6O5S, charge 1, SMILES C[S+](CC[C@H]([NH3+])C(=O)[O-])C[C@H]1O[C@@H](N2C=NC3=C2N=CN=C3N)[C@H](O)[C@@H]1O
- a 3-(all-trans-polyprenyl)benzene-1,2-diol (MNXM14634; metacycM:3-Polyrenyl-benzene-1-2-diols), C11H13O2*, charge 0, SMILES [*]C/C(C)=C/CC1=CC=CC(O)=C1O

The same reaction in each source database:
- MetaCyc: S-adenosyl-L-methionine + a 3-(all-trans-polyprenyl)benzene-1,2-diol => a 2-methoxy-6-(all-trans-polyprenyl)phenol + S-adenosyl-L-homocysteine + H+
- ModelSEED: S-Adenosyl-L-methionine + 3-Polyrenyl-benzene-1-2-diols = S-Adenosyl-homocysteine + H+ + 2-Methoxy-6-polyprenyl-phenols

Names: 2-polyprenyl-6-hydroxyphenyl methylase; ubiG methyltransferase (ambiguous); 2-octaprenyl-6-hydroxyphenyl methylase; RXN-12160.c; S-adenosyl-L-methionine:3-(all-trans-polyprenyl)benzene-1,2-diol 2-O-methyltransferase; ubiG (gene name, ambiguous); 2-polyprenyl-6-hydroxyphenol methylase
EC numbers: 2.1.1.222 (2-polyprenyl-6-hydroxyphenol methylase)
Source identifiers: MetaCyc RXN-12160, ModelSEED rxn22480
MetaNetX MNXR117385
